Protein: TRPC4 (transient receptor potential cation channel subfamily C member 4)
Species: Homo sapiens
Database: PhosphoSitePlus regulatory sites
Protein type: Channel, calcium; Membrane protein, integral; Membrane protein, multi-pass
UniProt: Q9UBN4

Modified sites with a known effect (3):
- S688 phosphorylation: KMRRKPEsFGTIGRR | function: activity, induced | PMID 28124739
- Y959 phosphorylation: EEDSSIDyDLNLPDT | function: activity, induced; intracellular localization | protein binding: NHERF (induced) | PMID 16144838; 21427121
- Y972 phosphorylation: DTVTHEDyVTTRL__ | function: activity, induced; intracellular localization | protein binding: NHERF (induced) | PMID 16144838
